a cytidine in tRNA (cpd42492) in ModelSEED biochemistry

Consumed in:
- H2O + ATP + Acetyl-CoA + a cytidine in tRNA <=> ADP + Phosphate + CoA + H+ + an N(4)-acetylcytidine in tRNA (rxn53587)
- S-Adenosyl-L-methionine + a cytidine in tRNA <=> S-Adenosyl-homocysteine + H+ + an N(3)-methylcytidine in tRNA (rxn54957)
- S-Adenosyl-L-methionine + a cytidine in tRNA <=> S-Adenosyl-homocysteine + H+ + a 5-methylcytidine in tRNA (rxn55061)